Complement factors are targets for pharmacologic inhibition in retinal disease
Complement Activation and Inhibition in Retinal Diseases. Mark E. Kleinman, et al. Dev Ophthalmol. ;55:46-56. PMC5502539, F4

Complement factors are targets for pharmacologic inhibition in retinal disease. Numerous therapeutic targets for complement pathway inhibition are investigated in preclinical and clinical investigations. Alexion engineered a whole IgG humanized antibody (eculizumab) against C5 which was tested in a phase II trial with negative results. Ophthotech developed a pegylated RNA aptamer (ARC1905/Zimura®) that also neutralizes C5 and is currently in a phase I trial for the combination treatment of polypoid choroidal vasculopathy. Potentia revived a previously described small-molecule inhibitor of C3, compstatin, which completed phase I trials for the treatment of wet AMD with no preliminary signature of efficacy. Genentech has advanced the anti-CFD antibody fragment, lampalizumab, to phase III trials for the treatment of geographic atrophy; 1-year results are anticipated in early 2016 for this important trial.

Text mining of the figure suggests these Homo sapiens genes: C5, CFD, C3
